Pathway figure: CBX2 is required to stabilize the testis pathway by repressing Wnt signaling
Paper: CBX2 is required to stabilize the testis pathway by repressing Wnt signaling. S. Alexandra Garcia-Moreno, et al. PLoS Genet. 2019 May;15(5):e1007895. PMC6548405, F7
Text mining of the figure suggests these Homo sapiens genes: LEF1, CBX2, SOX9
Text mining of the figure suggests these Mus musculus genes: Lef1, Cbx2, Sox9

Caption: At the bipotential stage (E10.5), testis- (eg. Sox9) and ovary-determining (eg. Lef1) genes are bivalent, marked by both H3K27me3 and H3K4me3. Bivalent SD genes are co-expressed at low levels, poised for expression of Sry and commitment to the testis fate (XY, blue) or in absence of Sry, commitment of the ovary fate through the Wnt signaling pathway (XX, pink). Upregulation of SD genes is accompanied by loss of H3K27me3. Genes that promote the alternate fate and are repressed after sex determination (E13.5) remain bivalent. CBX2 binds to Wnt’s downstream target Lef1 in XY gonads, inhibiting its upregulation and stabilizing the testis fate. In XX E13.5 gonads, or in XY gonads that lack Cbx2, Lef1 promotes pregranulosa development which blocks upregulation of the testis fate (right, pink). It remains unclear whether CBX2 maintains H3K27me3 from the progenitor state in XY cells and is removed from specific targets in XX cells, or whether it is targeted specifically to ovary genes during Sertoli cell development.
